MNXR193742: reaction in the MetaNetX namespace

Reaction: (9Z,12Z)-octadecadienoate + H2O = (10S)-hydroxy-(12Z)-octadecenoate
Mass and charge balanced.
Compounds:
- (9Z,12Z)-octadecadienoate (MNXM1108069; chebi:30245), C18H31O2, charge -1, SMILES CCCCC/C=C\C/C=C\CCCCCCCC(=O)[O-]
- H2O (WATER; mnx:WATER), H2O, charge 0, SMILES [H]O[H]
- (10S)-hydroxy-(12Z)-octadecenoate (MNXM815692; chebi:194434), C18H33O3, charge -1, SMILES CCCCC/C=C\C[C@@H](O)CCCCCCCCC(=O)[O-]

The same reaction in each source database:
- MetaCyc RXN-22219: linoleate + H2O => (12Z)-10-hydroxyoctadec-12-enoate
- Rhea 75723: (9Z,12Z)-octadecadienoate + H2O = (10S)-hydroxy-(12Z)-octadecenoate
- Rhea 76599: (9Z,12Z)-octadecadienoate + H2O = (12Z)-10-hydroxyoctadecenoate
